MetaCyc pathway: urea cycle

5 reactions in ModelSEED biochemistry, ordered through shared intermediates.

1. rxn07456 | R07641 | 2 ATP + NH3 + H2CO3 <=> 2 ADP + Phosphate + 2 H+ + Carbamoylphosphate | EC 6.3.4.16, 6.3.5.5; dG'0 0.4 +/- 0.7 kcal/mol (eQuilibrator)
2. rxn01019 | Carbamoyl-phosphate:L-ornithine carbamoyltransferase | Ornithine + Carbamoylphosphate <=> Phosphate + H+ + Citrulline | EC 2.1.3.3; dG'0 -7.1 +/- 0.0 kcal/mol (openTECR)
3. rxn01434 | L-Citrulline:L-aspartate ligase (AMP-forming) | ATP + L-Aspartate + Citrulline <=> PPi + AMP + H+ + L-Argininosuccinate | EC 6.3.4.5; dG'0 -1.4 +/- 1.8 kcal/mol (openTECR)
4. rxn00802 | 2-(Nomega-L-arginino)succinate arginine-lyase (fumarate-forming) | L-Argininosuccinate <=> L-Arginine + Fumarate | EC 4.3.2.1; dG'0 2.8 +/- 0.0 kcal/mol (openTECR)
5. rxn00394 | L-Arginine amidinohydrolase | H2O + L-Arginine => Ornithine + Urea | EC 3.5.3.1

Classes: L-citrulline Biosynthesis; Nitrogen Compound Metabolism; Other Amino Acid Biosynthesis; Inorganic Nutrient Metabolism; Amino Acid Biosynthesis; Degradation/Utilization/Assimilation

Contained in: superpathway of L-citrulline metabolism

Contains: L-arginine degradation VII (arginase 3 pathway)